RHEA:28727: Cu(2+)(in) + H(+)(in) = Cu(2+)(out) + H(+)(out)

Left side:
- Cu(2+) [copper(2+)] (inside): CHEBI:29036; formula Cu, charge 2; SMILES [Cu+2]
- H(+) [hydron] (inside): CHEBI:15378; formula H, charge 1; SMILES [H+]
Right side:
- Cu(2+) [copper(2+)] (outside): CHEBI:29036; formula Cu, charge 2; SMILES [Cu+2]
- H(+) [hydron] (outside): CHEBI:15378; formula H, charge 1; SMILES [H+]
Reaction SMILES (left to right): [Cu+2].[H+]>>[Cu+2].[H+]
Status: approved, transport across a membrane, chemically balanced.
Cross-references: EcoCyc TRANS-RXN0-280; MetaCyc TRANS-RXN0-280

Literature: PMID:29237729, PMID:9242408
